RHEA:54804: 4,4'-dithiodibutanoate disulfide reductase

Enzyme classification: EC 1.8.1.20, 4,4'-dithiodibutanoate disulfide reductase
Equation: 2 4-sulfanylbutanoate + NAD(+) = 4,4'-disulfanyldibutanoate + NADH + H(+)
Participants:
- 2 x 4-sulfanylbutanoate: CHEBI:138358; formula C4H7O2S, charge -1; SMILES O=C([O-])CCCS
- NAD(+) [NAD(1−)]: CHEBI:57540; formula C21H26N7O14P2, charge -1; SMILES NC(=O)c1ccc[n+]([C@@H]2O[C@H](COP(=O)([O-])OP(=O)([O-])OC[C@H]3O[C@@H](n4cnc5c(N)ncnc54)[C@H](O)[C@@H]3O)[C@@H](O)[C@H]2O)c1
- 4,4'-disulfanyldibutanoate: CHEBI:138359; formula C8H12O4S2, charge -2; SMILES O=C([O-])CCCSSCCCC(=O)[O-]
- NADH [NADH(2−)]: CHEBI:57945; formula C21H27N7O14P2, charge -2; SMILES NC(=O)C1=CN([C@@H]2O[C@H](COP(=O)([O-])OP(=O)([O-])OC[C@H]3O[C@@H](n4cnc5c(N)ncnc54)[C@H](O)[C@@H]3O)[C@@H](O)[C@H]2O)C=CC1
- H(+) [hydron]: CHEBI:15378; formula H, charge 1; SMILES [H+]
Reaction SMILES (left to right): O=C([O-])CCCS.O=C([O-])CCCS.NC(=O)C1=CC=C[N+]([C@@H]2O[C@H](COP(=O)([O-])OP(=O)([O-])OC[C@H]3O[C@@H](N4C=NC5=C4N=CN=C5N)[C@H](O)[C@@H]3O)[C@@H](O)[C@H]2O)=C1>>O=C([O-])CCCSSCCCC(=O)[O-].NC(=O)C1=CN([C@@H]2O[C@H](COP(=O)([O-])OP(=O)([O-])OC[C@H]3O[C@@H](N4C=NC5=C4N=CN=C5N)[C@H](O)[C@@H]3O)[C@@H](O)[C@H]2O)C=CC1.[H+]
Status: approved, chemically balanced.
Cross-references: MetaCyc RXN-15367; KEGG R11876

Enzymes curated in Swiss-Prot (1 proteins, 1 organisms):
- Rhodococcus erythropolis (Arthrobacter picolinophilus): nox, 4,4'-dithiodibutanoate disulfide reductase (A0A0N9HP11; experimental; PMID:26407888, PMID:27564089)

Literature: PMID:27564089, PMID:26407888
